Curated chemical-gene interactions, Comparative Toxicogenomics Database
Organism: organism not stated

The compound binds to protein:
- GNAT1 (PMID 2852956)

Interactions in context:
- CAT protein promotes the reaction [[Potassium Dichromate co-treated with Thioctic Acid] results in increased abundance of [Hydroxyl Radical co-treated with the compound]] (PMID 9028868)
- [IFNG protein co-treated with TNF protein] results in increased secretion of the compound (PMID 8750759)

Compound: Chromium (MeSH D002857)
